EC 4.2.1.1: carbonic anhydrase (BRENDA) (part 17 of 30)
Reaction: H2CO3 = CO2 + H2O

Maresca, A.; Temperini, C.; Pochet, L.; Masereel, B.; Scozzafava, A.; Supuran, C.T. Deciphering the mechanism of carbonic anhydrase inhibition with coumarins and thiocoumarins (2010), J. Med. Chem., 53, 335-344.
Organisms: Homo sapiens
Protein: CA2 (P00918)
Substrates and products: CO2 + H2O <=> H2CO3
Inhibitors (-): 1-[(2-oxo-2H-chromen-6-yl)methyl]-3,5,7-triaza-1-azoniatricyclo[3.3.1.13,7]decane; 2-oxo-2H-chromene-3-carboxylic acid; 2-oxo-2H-thiochromene-3-carboxylic acid; 2H-chromen-2-one; 6-((1S)-hydroxy-3-methylbutyl)-7-methoxy-2H-chromen-2-one; 6-(aminomethyl)-2H-chromen-2-one; 6-(hydroxymethyl)-2-oxo-2H-chromene-3-carboxylic acid; 6-(hydroxymethyl)-2H-chromen-2-one; 6-methoxy-2-oxo-2H-chromene-3-carboxylic acid; 6-methyl-2-oxo-2H-chromene-3-carboxylic acid; 7-(2-phenylethoxy)-2H-chromen-2-one; 7-(benzyloxy)-2H-chromen-2-one; 7-butoxy-2H-chromen-2-one; 7-ethoxy-2H-chromen-2-one; 7-methoxy-2-oxo-2H-chromene-4-carboxylic acid; 7-methoxy-2H-chromen-2-one; 7-propoxy-2H-chromen-2-one; 8-methoxy-2-oxo-2H-chromene-3-carboxylic acid; ethyl 6-(hydroxymethyl)-2-oxo-2H-chromene-3-carboxylate; ethyl 7-methoxy-2-oxo-2H-chromene-3-carboxylate; methyl 6-(hydroxymethyl)-2-oxo-2H-chromene-3-carboxylate
Ki: 0.000032 mM for methyl 6-(hydroxymethyl)-2-oxo-2H-chromene-3-carboxylate (isoform CA II, in 20 m M HEPES (pH 7.5), and 20 mM Na2SO4, at 22°C); 0.000045 mM for methyl 6-(hydroxymethyl)-2-oxo-2H-chromene-3-carboxylate (isoform CA IX, in 20 m M HEPES (pH 7.5), and 20 mM Na2SO4, at 22°C); 0.000045 mM for ethyl 6-(hydroxymethyl)-2-oxo-2H-chromene-3-carboxylate (isoform CA VII, in 20 m M HEPES (pH 7.5), and 20 mM Na2SO4, at 22°C); 0.000047 mM for 2-oxo-2H-thiochromene-3-carboxylic acid (isoform CA IX, in 20 m M HEPES (pH 7.5), and 20 mM Na2SO4, at 22°C); 0.000047 mM for ethyl 6-(hydroxymethyl)-2-oxo-2H-chromene-3-carboxylate (isoform CA IX, in 20 m M HEPES (pH 7.5), and 20 mM Na2SO4, at 22°C); 0.000048 mM for ethyl 6-(hydroxymethyl)-2-oxo-2H-chromene-3-carboxylate (isoform CA IV, in 20 m M HEPES (pH 7.5), and 20 mM Na2SO4, at 22°C); 0.000048 mM for 1-[(2-oxo-2H-chromen-6-yl)methyl]-3,5,7-triaza-1-azoniatricyclo[3.3.1.13,7]decane (isoform CA IX, in 20 m M HEPES (pH 7.5), and 20 mM Na2SO4, at 22°C); 0.000059 mM for 6-((1S)-hydroxy-3-methylbutyl)-7-methoxy-2H-chromen-2-one (isoform CA II, in 20m M HEPES (pH 7.5), and 20 mM Na2SO4, at 22°C); 0.000066 mM for 7-methoxy-2H-chromen-2-one (isoform CA II, in 20 m M HEPES (pH 7.5), and 20 mM Na2SO4, at 22°C); 0.000078 mM for 6-((1S)-hydroxy-3-methylbutyl)-7-methoxy-2H-chromen-2-one (isoform CA I, in 20m M HEPES (pH 7.5), and 20 mM Na2SO4, at 22°C); 0.000093 mM for 6-(hydroxymethyl)-2H-chromen-2-one (isoform CA IX, in 20 m M HEPES (pH 7.5), and 20 mM Na2SO4, at 22°C); 0.000098 mM for methyl 6-(hydroxymethyl)-2-oxo-2H-chromene-3-carboxylate (isoform CA I, in 20 m M HEPES (pH 7.5), and 20 mM Na2SO4, at 22°C); 0.000099 mM for 7-methoxy-2-oxo-2H-chromene-4-carboxylic acid (isoform CA II, in 20 m M HEPES (pH 7.5), and 20 mM Na2SO4, at 22°C); 0.0001 mM for 2-oxo-2H-thiochromene-3-carboxylic acid (isoform CA I, in 20 m M HEPES (pH 7.5), and 20 mM Na2SO4, at 22°C); 0.000213 mM for 7-butoxy-2H-chromen-2-one (isoform CA II, in 20 m M HEPES (pH 7.5), and 20 mM Na2SO4, at 22°C); 0.000224 mM for 7-(benzyloxy)-2H-chromen-2-one (isoform CA II, in 20 m M HEPES (pH 7.5), and 20 mM Na2SO4, at 22°C); 0.000243 mM for 7-(2-phenylethoxy)-2H-chromen-2-one (isoform CA II, in 20 m M HEPES (pH 7.5), and 20 mM Na2SO4, at 22°C); 0.001 mM for 8-methoxy-2-oxo-2H-chromene-3-carboxylic acid (isoform CA XIV, in 20 m M HEPES (pH 7.5), and 20 mM Na2SO4, at 22°C); 0.0013 mM for 8-methoxy-2-oxo-2H-chromene-3-carboxylic acid (isoform CA I, in 20 m M HEPES (pH 7.5), and 20 mM Na2SO4, at 22°C); 0.0015 mM for ethyl 6-(hydroxymethyl)-2-oxo-2H-chromene-3-carboxylate (isoform CA VI, in 20 m M HEPES (pH 7.5), and 20 mM Na2SO4, at 22°C); 0.0016 mM for 7-ethoxy-2H-chromen-2-one (isoform CA IX, in 20m M HEPES (pH 7.5), and 20 mM Na2SO4, at 22°C); 0.0017 mM for 7-(benzyloxy)-2H-chromen-2-one (isoform CA IX, in 20 m M HEPES (pH 7.5), and 20 mM Na2SO4, at 22°C); 0.002 mM for 7-(benzyloxy)-2H-chromen-2-one (isoform CA XIV, in 20 m M HEPES (pH 7.5), and 20 mM Na2SO4, at 22°C); 0.0024 mM for ethyl 7-methoxy-2-oxo-2H-chromene-3-carboxylate (isoform CA I, in 20 m M HEPES (pH 7.5), and 20 mM Na2SO4, at 22°C); 0.0029 mM for ethyl 6-(hydroxymethyl)-2-oxo-2H-chromene-3-carboxylate (isoform CA VB, in 20 m M HEPES (pH 7.5), and 20 mM Na2SO4, at 22°C); 0.003 mM for ethyl 6-(hydroxymethyl)-2-oxo-2H-chromene-3-carboxylate (isoform CA VA, in 20 m M HEPES (pH 7.5), and 20 mM Na2SO4, at 22°C); 0.0031 mM for 2H-chromen-2-one (isoform CA I, in 20 m M HEPES (pH 7.5), and 20 mM Na2SO4, at 22°C); 0.0031 mM for 1-[(2-oxo-2H-chromen-6-yl)methyl]-3,5,7-triaza-1-azoniatricyclo[3.3.1.13,7]decane (isoform CA VII, in 20 m M HEPES (pH 7.5), and 20 mM Na2SO4, at 22°C); 0.0032 mM for 1-[(2-oxo-2H-chromen-6-yl)methyl]-3,5,7-triaza-1-azoniatricyclo[3.3.1.13,7]decane (isoform CA II, in 20 m M HEPES (pH 7.5), and 20 mM Na2SO4, at 22°C); 0.0032 mM for 1-[(2-oxo-2H-chromen-6-yl)methyl]-3,5,7-triaza-1-azoniatricyclo[3.3.1.13,7]decane (isoform CA XII, in 20 m M HEPES (pH 7.5), and 20 mM Na2SO4, at 22°C)
Ki: 0.0033 mM for ethyl 6-(hydroxymethyl)-2-oxo-2H-chromene-3-carboxylate (isoform CA I, in 20 m M HEPES (pH 7.5), and 20 mM Na2SO4, at 22°C); 0.0033 mM for 7-propoxy-2H-chromen-2-one (isoform CA IX, in 20m M HEPES (pH 7.5), and 20 mM Na2SO4, at 22°C); 0.0037 mM for 6-(aminomethyl)-2H-chromen-2-one (isoform CA II, in 20 m M HEPES (pH 7.5), and 20 mM Na2SO4, at 22°C); 0.00372 mM for 7-methoxy-2-oxo-2H-chromene-4-carboxylic acid (isoform CA I, in 20 m M HEPES (pH 7.5), and 20 mM Na2SO4, at 22°C); 0.0038 mM for 2-oxo-2H-chromene-3-carboxylic acid (isoform CA IV, in 20 m M HEPES (pH 7.5), and 20 mM Na2SO4, at 22°C); 0.0038 mM for 6-((1S)-hydroxy-3-methylbutyl)-7-methoxy-2H-chromen-2-one (isoform CA IV, in 20m M HEPES (pH 7.5), and 20 mM Na2SO4, at 22°C); 0.0039 mM for 7-(2-phenylethoxy)-2H-chromen-2-one (isoform CA IX, in 20 m M HEPES (pH 7.5), and 20 mM Na2SO4, at 22°C); 0.0041 mM for 1-[(2-oxo-2H-chromen-6-yl)methyl]-3,5,7-triaza-1-azoniatricyclo[3.3.1.13,7]decane (isoform CA I, in 20 m M HEPES (pH 7.5), and 20 mM Na2SO4, at 22°C); 0.0041 mM for 2-oxo-2H-thiochromene-3-carboxylic acid (isoform CA IV, in 20 m M HEPES (pH 7.5), and 20 mM Na2SO4, at 22°C); 0.0043 mM for 6-(hydroxymethyl)-2-oxo-2H-chromene-3-carboxylic acid (isoform CA IV, in 20 m M HEPES (pH 7.5), and 20 mM Na2SO4, at 22°C); 0.0043 mM for 7-butoxy-2H-chromen-2-one (isoform CA XIV, in 20 m M HEPES (pH 7.5), and 20 mM Na2SO4, at 22°C); 0.0045 mM for 7-butoxy-2H-chromen-2-one (isoform CA IX, in 20 m M HEPES (pH 7.5), and 20 mM Na2SO4, at 22°C); 0.0046 mM for ethyl 6-(hydroxymethyl)-2-oxo-2H-chromene-3-carboxylate (isoform CA XIV, in 20 m M HEPES (pH 7.5), and 20 mM Na2SO4, at 22°C); 0.0047 mM for 2-oxo-2H-chromene-3-carboxylic acid (isoform CA IX, in 20 m M HEPES (pH 7.5), and 20 mM Na2SO4, at 22°C); 0.0047 mM for 7-ethoxy-2H-chromen-2-one (isoform CA XII, in 20m M HEPES (pH 7.5), and 20 mM Na2SO4, at 22°C); 0.0047 mM for 7-ethoxy-2H-chromen-2-one (isoform CA XIV, in 20m M HEPES (pH 7.5), and 20 mM Na2SO4, at 22°C); 0.0049 mM for 6-methoxy-2-oxo-2H-chromene-3-carboxylic acid (isoform CA IV, in 20 m M HEPES (pH 7.5), and 20 mM Na2SO4, at 22°C); 0.0049 mM for 6-methoxy-2-oxo-2H-chromene-3-carboxylic acid (isoform CA VII, in 20 m M HEPES (pH 7.5), and 20 mM Na2SO4, at 22°C); 0.005 mM for 7-propoxy-2H-chromen-2-one (isoform CA XIV, in 20m M HEPES (pH 7.5), and 20 mM Na2SO4, at 22°C); 0.0051 mM for 6-(hydroxymethyl)-2H-chromen-2-one (isoform CA IV, in 20 m M HEPES (pH 7.5), and 20 mM Na2SO4, at 22°C); 0.0051 mM for 2-oxo-2H-chromene-3-carboxylic acid (isoform CA VII, in 20 m M HEPES (pH 7.5), and 20 mM Na2SO4, at 22°C); 0.0052 mM for 7-(2-phenylethoxy)-2H-chromen-2-one (isoform CA XII, in 20 m M HEPES (pH 7.5), and 20 mM Na2SO4, at 22°C); 0.0054 mM for 6-(aminomethyl)-2H-chromen-2-one (isoform CA IV, in 20 m M HEPES (pH 7.5), and 20 mM Na2SO4, at 22°C); 0.0055 mM for 7-(2-phenylethoxy)-2H-chromen-2-one (isoform CA XIV, in 20 m M HEPES (pH 7.5), and 20 mM Na2SO4, at 22°C); 0.0056 mM for 6-methyl-2-oxo-2H-chromene-3-carboxylic acid (isoform CA IV, in 20 m M HEPES (pH 7.5), and 20 mM Na2SO4, at 22°C); 0.0056 mM for 6-(hydroxymethyl)-2-oxo-2H-chromene-3-carboxylic acid (isoform CA IX, in 20 m M HEPES (pH 7.5), and 20 mM Na2SO4, at 22°C); 0.0056 mM for 1-[(2-oxo-2H-chromen-6-yl)methyl]-3,5,7-triaza-1-azoniatricyclo[3.3.1.13,7]decane (isoform CA VB, in 20 m M HEPES (pH 7.5), and 20 mM Na2SO4, at 22°C); 0.0056 mM for methyl 6-(hydroxymethyl)-2-oxo-2H-chromene-3-carboxylate (isoform CA XII, in 20 m M HEPES (pH 7.5), and 20 mM Na2SO4, at 22°C); 0.0057 mM for ethyl 7-methoxy-2-oxo-2H-chromene-3-carboxylate (isoform CA IV, in 20 m M HEPES (pH 7.5), and 20 mM Na2SO4, at 22°C); 0.0058 mM for 8-methoxy-2-oxo-2H-chromene-3-carboxylic acid (isoform CA IV, in 20 m M HEPES (pH 7.5), and 20 mM Na2SO4, at 22°C); 0.0058 mM for 7-ethoxy-2H-chromen-2-one (isoform CA VI, in 20m M HEPES (pH 7.5), and 20 mM Na2SO4, at 22°C); 0.0059 mM for 7-methoxy-2H-chromen-2-one (isoform CA I, in 20 m M HEPES (pH 7.5), and 20 mM Na2SO4, at 22°C)
Ki: 0.0061 mM for 8-methoxy-2-oxo-2H-chromene-3-carboxylic acid (isoform CA VII, in 20 m M HEPES (pH 7.5), and 20 mM Na2SO4, at 22°C); 0.0062 mM for 2-oxo-2H-thiochromene-3-carboxylic acid (isoform CA II, in 20 m M HEPES (pH 7.5), and 20 mM Na2SO4, at 22°C); 0.0062 mM for 1-[(2-oxo-2H-chromen-6-yl)methyl]-3,5,7-triaza-1-azoniatricyclo[3.3.1.13,7]decane (isoform CA IV, in 20 m M HEPES (pH 7.5), and 20 mM Na2SO4, at 22°C); 0.0062 mM for 6-(hydroxymethyl)-2-oxo-2H-chromene-3-carboxylic acid (isoform CA VA, in 20 m M HEPES (pH 7.5), and 20 mM Na2SO4, at 22°C); 0.0062 mM for 6-(aminomethyl)-2H-chromen-2-one (isoform CA VB, in 20 m M HEPES (pH 7.5), and 20 mM Na2SO4, at 22°C); 0.0065 mM for methyl 6-(hydroxymethyl)-2-oxo-2H-chromene-3-carboxylate (isoform CA IV, in 20 m M HEPES (pH 7.5), and 20 mM Na2SO4, at 22°C); 0.0065 mM for ethyl 7-methoxy-2-oxo-2H-chromene-3-carboxylate (isoform CA IX, in 20 m M HEPES (pH 7.5), and 20 mM Na2SO4, at 22°C); 0.0065 mM for 8-methoxy-2-oxo-2H-chromene-3-carboxylic acid (isoform CA VB, in 20 m M HEPES (pH 7.5), and 20 mM Na2SO4, at 22°C); 0.0066 mM for 6-methoxy-2-oxo-2H-chromene-3-carboxylic acid (isoform CA I, in 20 m M HEPES (pH 7.5), and 20 mM Na2SO4, at 22°C); 0.0066 mM for 6-methoxy-2-oxo-2H-chromene-3-carboxylic acid (isoform CA IX, in 20 m M HEPES (pH 7.5), and 20 mM Na2SO4, at 22°C); 0.0066 mM for 7-(2-phenylethoxy)-2H-chromen-2-one (isoform CA VA, in 20 m M HEPES (pH 7.5), and 20 mM Na2SO4, at 22°C); 0.0066 mM for 6-(hydroxymethyl)-2-oxo-2H-chromene-3-carboxylic acid (isoform CA VII, in 20 m M HEPES (pH 7.5), and 20 mM Na2SO4, at 22°C); 0.0067 mM for 6-(aminomethyl)-2H-chromen-2-one (isoform CA IX, in 20 m M HEPES (pH 7.5), and 20 mM Na2SO4, at 22°C); 0.0068 mM for 6-methyl-2-oxo-2H-chromene-3-carboxylic acid (isoform CA I, in 20 m M HEPES (pH 7.5), and 20 mM Na2SO4, at 22°C); 0.0068 mM for 2-oxo-2H-chromene-3-carboxylic acid (isoform CA VB, in 20 m M HEPES (pH 7.5), and 20 mM Na2SO4, at 22°C); 0.0068 mM for 6-(hydroxymethyl)-2H-chromen-2-one (isoform CA VB, in 20 m M HEPES (pH 7.5), and 20 mM Na2SO4, at 22°C); 0.0069 mM for 6-(hydroxymethyl)-2H-chromen-2-one (isoform CA VII, in 20 m M HEPES (pH 7.5), and 20 mM Na2SO4, at 22°C); 0.0071 mM for 6-(aminomethyl)-2H-chromen-2-one (isoform CA I, in 20 m M HEPES (pH 7.5), and 20 mM Na2SO4, at 22°C); 0.0071 mM for methyl 6-(hydroxymethyl)-2-oxo-2H-chromene-3-carboxylate (isoform CA VB, in 20 m M HEPES (pH 7.5), and 20 mM Na2SO4, at 22°C); 0.0072 mM for 7-ethoxy-2H-chromen-2-one (isoform CA VII, in 20m M HEPES (pH 7.5), and 20 mM Na2SO4, at 22°C); 0.0073 mM for 7-ethoxy-2H-chromen-2-one (isoform CA VA, in 20m M HEPES (pH 7.5), and 20 mM Na2SO4, at 22°C); 0.0073 mM for 2-oxo-2H-thiochromene-3-carboxylic acid (isoform CA VII, in 20 m M HEPES (pH 7.5), and 20 mM Na2SO4, at 22°C); 0.0073 mM for methyl 6-(hydroxymethyl)-2-oxo-2H-chromene-3-carboxylate (isoform CA VII, in 20 m M HEPES (pH 7.5), and 20 mM Na2SO4, at 22°C); 0.0073 mM for methyl 6-(hydroxymethyl)-2-oxo-2H-chromene-3-carboxylate (isoform CA XIV, in 20 m M HEPES (pH 7.5), and 20 mM Na2SO4, at 22°C); 0.0074 mM for 8-methoxy-2-oxo-2H-chromene-3-carboxylic acid (isoform CA IX, in 20 m M HEPES (pH 7.5), and 20 mM Na2SO4, at 22°C); 0.0074 mM for 2-oxo-2H-chromene-3-carboxylic acid (isoform CA XIV, in 20 m M HEPES (pH 7.5), and 20 mM Na2SO4, at 22°C); 0.0074 mM for 2-oxo-2H-thiochromene-3-carboxylic acid (isoform CA XIV, in 20 m M HEPES (pH 7.5), and 20 mM Na2SO4, at 22°C); 0.0075 mM for 2-oxo-2H-thiochromene-3-carboxylic acid (isoform CA VB, in 20 m M HEPES (pH 7.5), and 20 mM Na2SO4, at 22°C); 0.0076 mM for 7-(benzyloxy)-2H-chromen-2-one (isoform CA VA, in 20 m M HEPES (pH 7.5), and 20 mM Na2SO4, at 22°C); 0.0076 mM for 6-methoxy-2-oxo-2H-chromene-3-carboxylic acid (isoform CA VB, in 20 m M HEPES (pH 7.5), and 20 mM Na2SO4, at 22°C); 0.0077 mM for 6-methyl-2-oxo-2H-chromene-3-carboxylic acid (isoform CA IX, in 20 m M HEPES (pH 7.5), and 20 mM Na2SO4, at 22°C); 0.0077 mM for 7-propoxy-2H-chromen-2-one (isoform CA VII, in 20m M HEPES (pH 7.5), and 20 mM Na2SO4, at 22°C)
Ki: 0.0077 mM for 1-[(2-oxo-2H-chromen-6-yl)methyl]-3,5,7-triaza-1-azoniatricyclo[3.3.1.13,7]decane (isoform CA XIV, in 20 m M HEPES (pH 7.5), and 20 mM Na2SO4, at 22°C); 0.0078 mM for 6-(hydroxymethyl)-2H-chromen-2-one (isoform CA I, in 20 m M HEPES (pH 7.5), and 20 mM Na2SO4, at 22°C); 0.0078 mM for 7-methoxy-2H-chromen-2-one (isoform CA IV, in 20 m M HEPES (pH 7.5), and 20 mM Na2SO4, at 22°C); 0.0078 mM for 6-((1S)-hydroxy-3-methylbutyl)-7-methoxy-2H-chromen-2-one (isoform CA XIV, in 20m M HEPES (pH 7.5), and 20 mM Na2SO4, at 22°C); 0.008 mM for ethyl 7-methoxy-2-oxo-2H-chromene-3-carboxylate (isoform CA VB, in 20 m M HEPES (pH 7.5), and 20 mM Na2SO4, at 22°C); 0.0081 mM for 1-[(2-oxo-2H-chromen-6-yl)methyl]-3,5,7-triaza-1-azoniatricyclo[3.3.1.13,7]decane (isoform CA III, in 20 m M HEPES (pH 7.5), and 20 mM Na2SO4, at 22°C); 0.0081 mM for 7-propoxy-2H-chromen-2-one (isoform CA VA, in 20m M HEPES (pH 7.5), and 20 mM Na2SO4, at 22°C); 0.0081 mM for 6-(aminomethyl)-2H-chromen-2-one (isoform CA VII, in 20 m M HEPES (pH 7.5), and 20 mM Na2SO4, at 22°C); 0.0082 mM for 1-[(2-oxo-2H-chromen-6-yl)methyl]-3,5,7-triaza-1-azoniatricyclo[3.3.1.13,7]decane (isoform CA VA, in 20 m M HEPES (pH 7.5), and 20 mM Na2SO4, at 22°C); 0.0082 mM for 6-(hydroxymethyl)-2H-chromen-2-one (isoform CA XII, in 20 m M HEPES (pH 7.5), and 20 mM Na2SO4, at 22°C); 0.0083 mM for 6-methyl-2-oxo-2H-chromene-3-carboxylic acid (IC50 above 0.5 mM, isoform CA VB, in 20 m M HEPES (pH 7.5), and 20 mM Na2SO4, at 22°C); 0.0083 mM for 7-(benzyloxy)-2H-chromen-2-one (isoform CA XII, in 20 m M HEPES (pH 7.5), and 20 mM Na2SO4, at 22°C); 0.0084 mM for 2-oxo-2H-thiochromene-3-carboxylic acid (isoform CA VA, in 20 m M HEPES (pH 7.5), and 20 mM Na2SO4, at 22°C); 0.0084 mM for methyl 6-(hydroxymethyl)-2-oxo-2H-chromene-3-carboxylate (isoform CA VA, in 20 m M HEPES (pH 7.5), and 20 mM Na2SO4, at 22°C); 0.0084 mM for ethyl 6-(hydroxymethyl)-2-oxo-2H-chromene-3-carboxylate (isoform CA XII, in 20 m M HEPES (pH 7.5), and 20 mM Na2SO4, at 22°C); 0.0084 mM for 6-(hydroxymethyl)-2-oxo-2H-chromene-3-carboxylic acid (isoform CA XIV, in 20 m M HEPES (pH 7.5), and 20 mM Na2SO4, at 22°C); 0.0085 mM for 7-(2-phenylethoxy)-2H-chromen-2-one (isoform CA VI, in 20 m M HEPES (pH 7.5), and 20 mM Na2SO4, at 22°C); 0.0085 mM for 7-butoxy-2H-chromen-2-one (isoform CA XII, in 20 m M HEPES (pH 7.5), and 20 mM Na2SO4, at 22°C); 0.0086 mM for 6-methyl-2-oxo-2H-chromene-3-carboxylic acid (isoform CA VA, in 20 m M HEPES (pH 7.5), and 20 mM Na2SO4, at 22°C); 0.0086 mM for 6-(hydroxymethyl)-2-oxo-2H-chromene-3-carboxylic acid (isoform CA VB, in 20 m M HEPES (pH 7.5), and 20 mM Na2SO4, at 22°C); 0.0086 mM for 6-(aminomethyl)-2H-chromen-2-one (isoform CA XII, in 20 m M HEPES (pH 7.5), and 20 mM Na2SO4, at 22°C); 0.0086 mM for 6-methyl-2-oxo-2H-chromene-3-carboxylic acid (isoform CA XII, in 20 m M HEPES (pH 7.5), and 20 mM Na2SO4, at 22°C); 0.0086 mM for 8-methoxy-2-oxo-2H-chromene-3-carboxylic acid (isoform CA XII, in 20 m M HEPES (pH 7.5), and 20 mM Na2SO4, at 22°C); 0.0086 mM for 7-propoxy-2H-chromen-2-one (isoform CA XII, in 20m M HEPES (pH 7.5), and 20 mM Na2SO4, at 22°C); 0.0087 mM for 6-methoxy-2-oxo-2H-chromene-3-carboxylic acid (isoform CA VA, in 20 m M HEPES (pH 7.5), and 20 mM Na2SO4, at 22°C); 0.0087 mM for 2-oxo-2H-thiochromene-3-carboxylic acid (isoform CA XII, in 20 m M HEPES (pH 7.5), and 20 mM Na2SO4, at 22°C); 0.0088 mM for 2-oxo-2H-thiochromene-3-carboxylic acid (isoform CA VI, in 20 m M HEPES (pH 7.5), and 20 mM Na2SO4, at 22°C); 0.0088 mM for ethyl 7-methoxy-2-oxo-2H-chromene-3-carboxylate (isoform CA XII, in 20 m M HEPES (pH 7.5), and 20 mM Na2SO4, at 22°C); 0.0088 mM for 6-(aminomethyl)-2H-chromen-2-one (isoform CA XIV, in 20 m M HEPES (pH 7.5), and 20 mM Na2SO4, at 22°C); 0.0089 mM for methyl 6-(hydroxymethyl)-2-oxo-2H-chromene-3-carboxylate (isoform CA III, in 20 m M HEPES (pH 7.5), and 20 mM Na2SO4, at 22°C); 0.0089 mM for 6-(hydroxymethyl)-2H-chromen-2-one (isoform CA VA, in 20 m M HEPES (pH 7.5), and 20 mM Na2SO4, at 22°C)
Ki: 0.0089 mM for 1-[(2-oxo-2H-chromen-6-yl)methyl]-3,5,7-triaza-1-azoniatricyclo[3.3.1.13,7]decane (isoform CA VI, in 20 m M HEPES (pH 7.5), and 20 mM Na2SO4, at 22°C); 0.0089 mM for 6-(hydroxymethyl)-2-oxo-2H-chromene-3-carboxylic acid (isoform CA XII, in 20 m M HEPES (pH 7.5), and 20 mM Na2SO4, at 22°C); 0.009 mM for 2-oxo-2H-thiochromene-3-carboxylic acid (isoform CA III, in 20 m M HEPES (pH 7.5), and 20 mM Na2SO4, at 22°C); 0.009 mM for 2-oxo-2H-chromene-3-carboxylic acid (isoform CA VA, in 20 m M HEPES (pH 7.5), and 20 mM Na2SO4, at 22°C); 0.009 mM for 7-butoxy-2H-chromen-2-one (isoform CA VA, in 20 m M HEPES (pH 7.5), and 20 mM Na2SO4, at 22°C); 0.009 mM for 2-oxo-2H-chromene-3-carboxylic acid (isoform CA XII, in 20 m M HEPES (pH 7.5), and 20 mM Na2SO4, at 22°C); 0.009 mM for 6-methoxy-2-oxo-2H-chromene-3-carboxylic acid (isoform CA XII, in 20 m M HEPES (pH 7.5), and 20 mM Na2SO4, at 22°C); 0.0091 mM for 2-oxo-2H-chromene-3-carboxylic acid (isoform CA III, in 20 m M HEPES (pH 7.5), and 20 mM Na2SO4, at 22°C); 0.0091 mM for ethyl 7-methoxy-2-oxo-2H-chromene-3-carboxylate (isoform CA III, in 20 m M HEPES (pH 7.5), and 20 mM Na2SO4, at 22°C); 0.0091 mM for 7-methoxy-2H-chromen-2-one (isoform CA VII, in 20 m M HEPES (pH 7.5), and 20 mM Na2SO4, at 22°C); 0.0092 mM for 2H-chromen-2-one (isoform CA II, in 20 m M HEPES (pH 7.5), and 20 mM Na2SO4, at 22°C); 0.0092 mM for 6-(aminomethyl)-2H-chromen-2-one (isoform CA VI, in 20 m M HEPES (pH 7.5), and 20 mM Na2SO4, at 22°C); 0.0093 mM for 2-oxo-2H-chromene-3-carboxylic acid (isoform CA I, in 20 m M HEPES (pH 7.5), and 20 mM Na2SO4, at 22°C); 0.0093 mM for 6-(hydroxymethyl)-2-oxo-2H-chromene-3-carboxylic acid (isoform CA I, in 20 m M HEPES (pH 7.5), and 20 mM Na2SO4, at 22°C); 0.0094 mM for 8-methoxy-2-oxo-2H-chromene-3-carboxylic acid (isoform CA VA, in 20 m M HEPES (pH 7.5), and 20 mM Na2SO4, at 22°C); 0.0094 mM for 7-methoxy-2-oxo-2H-chromene-4-carboxylic acid (isoform CA VII, in 20 m M HEPES (pH 7.5), and 20 mM Na2SO4, at 22°C); 0.0095 mM for ethyl 7-methoxy-2-oxo-2H-chromene-3-carboxylate (isoform CA VA, in 20 m M HEPES (pH 7.5), and 20 mM Na2SO4, at 22°C); 0.0095 mM for methyl 6-(hydroxymethyl)-2-oxo-2H-chromene-3-carboxylate (isoform CA VI, in 20 m M HEPES (pH 7.5), and 20 mM Na2SO4, at 22°C); 0.0095 mM for 6-(hydroxymethyl)-2H-chromen-2-one (isoform CA XIV, in 20 m M HEPES (pH 7.5), and 20 mM Na2SO4, at 22°C); 0.0096 mM for 6-(aminomethyl)-2H-chromen-2-one (isoform CA III, in 20 m M HEPES (pH 7.5), and 20 mM Na2SO4, at 22°C); 0.0096 mM for ethyl 6-(hydroxymethyl)-2-oxo-2H-chromene-3-carboxylate (isoform CA III, in 20 m M HEPES (pH 7.5), and 20 mM Na2SO4, at 22°C); 0.0096 mM for ethyl 7-methoxy-2-oxo-2H-chromene-3-carboxylate (isoform CA XIV, in 20 m M HEPES (pH 7.5), and 20 mM Na2SO4, at 22°C); 0.0097 mM for 6-(hydroxymethyl)-2-oxo-2H-chromene-3-carboxylic acid (isoform CA III, in 20 m M HEPES (pH 7.5), and 20 mM Na2SO4, at 22°C); 0.0097 mM for 6-(aminomethyl)-2H-chromen-2-one (isoform CA VA, in 20 m M HEPES (pH 7.5), and 20 mM Na2SO4, at 22°C); 0.0097 mM for 7-(benzyloxy)-2H-chromen-2-one (isoform CA VI, in 20 m M HEPES (pH 7.5), and 20 mM Na2SO4, at 22°C); 0.0097 mM for 7-methoxy-2H-chromen-2-one (isoform CA XIV, in 20 m M HEPES (pH 7.5), and 20 mM Na2SO4, at 22°C); 0.0098 mM for 6-(hydroxymethyl)-2H-chromen-2-one (isoform CA III, in 20 m M HEPES (pH 7.5), and 20 mM Na2SO4, at 22°C); 0.0099 mM for 6-(hydroxymethyl)-2H-chromen-2-one (isoform CA VI, in 20 m M HEPES (pH 7.5), and 20 mM Na2SO4, at 22°C); 0.0105 mM for 6-methoxy-2-oxo-2H-chromene-3-carboxylic acid (isoform CA VI, in 20 m M HEPES (pH 7.5), and 20 mM Na2SO4, at 22°C); 0.0118 mM for 7-(benzyloxy)-2H-chromen-2-one (isoform CA VII, in 20 m M HEPES (pH 7.5), and 20 mM Na2SO4, at 22°C); 0.0124 mM for 7-ethoxy-2H-chromen-2-one (isoform CA II, in 20m M HEPES (pH 7.5), and 20 mM Na2SO4, at 22°C); 0.013 mM for 6-methyl-2-oxo-2H-chromene-3-carboxylic acid (isoform CA XIV, in 20 m M HEPES (pH 7.5), and 20 mM Na2SO4, at 22°C)
Ki: 0.0134 mM for 6-methyl-2-oxo-2H-chromene-3-carboxylic acid (isoform CA III, in 20 m M HEPES (pH 7.5), and 20 mM Na2SO4, at 22°C); 0.0145 mM for 6-methoxy-2-oxo-2H-chromene-3-carboxylic acid (isoform CA III, in 20 m M HEPES (pH 7.5), and 20 mM Na2SO4, at 22°C); 0.015 mM for 7-butoxy-2H-chromen-2-one (isoform CA VII, in 20 m M HEPES (pH 7.5), and 20 mM Na2SO4, at 22°C); 0.0153 mM for 6-methoxy-2-oxo-2H-chromene-3-carboxylic acid (isoform CA II, in 20 m M HEPES (pH 7.5), and 20 mM Na2SO4, at 22°C); 0.0156 mM for 6-(hydroxymethyl)-2-oxo-2H-chromene-3-carboxylic acid (isoform CA VI, in 20 m M HEPES (pH 7.5), and 20 mM Na2SO4, at 22°C); 0.0159 mM for 7-(2-phenylethoxy)-2H-chromen-2-one (isoform CA VII, in 20 m M HEPES (pH 7.5), and 20 mM Na2SO4, at 22°C); 0.0171 mM for 8-methoxy-2-oxo-2H-chromene-3-carboxylic acid (isoform CA III, in 20 m M HEPES (pH 7.5), and 20 mM Na2SO4, at 22°C); 0.0177 mM for 6-((1S)-hydroxy-3-methylbutyl)-7-methoxy-2H-chromen-2-one (isoform CA VB, in 20m M HEPES (pH 7.5), and 20 mM Na2SO4, at 22°C); 0.0185 mM for 7-(2-phenylethoxy)-2H-chromen-2-one (isoform CA IV, in 20 m M HEPES (pH 7.5), and 20 mM Na2SO4, at 22°C); 0.0192 mM for 7-(benzyloxy)-2H-chromen-2-one (isoform CA IV, in 20 m M HEPES (pH 7.5), and 20 mM Na2SO4, at 22°C); 0.0203 mM for ethyl 7-methoxy-2-oxo-2H-chromene-3-carboxylate (isoform CA VII, in 20 m M HEPES (pH 7.5), and 20 mM Na2SO4, at 22°C); 0.0227 mM for 7-ethoxy-2H-chromen-2-one (isoform CA IV, in 20m M HEPES (pH 7.5), and 20 mM Na2SO4, at 22°C); 0.0231 mM for 7-propoxy-2H-chromen-2-one (isoform CA I, in 20m M HEPES (pH 7.5), and 20 mM Na2SO4, at 22°C); 0.0246 mM for 7-propoxy-2H-chromen-2-one (isoform CA IV, in 20m M HEPES (pH 7.5), and 20 mM Na2SO4, at 22°C); 0.0249 mM for 7-butoxy-2H-chromen-2-one (isoform CA IV, in 20 m M HEPES (pH 7.5), and 20 mM Na2SO4, at 22°C); 0.0256 mM for 8-methoxy-2-oxo-2H-chromene-3-carboxylic acid (isoform CA VI, in 20 m M HEPES (pH 7.5), and 20 mM Na2SO4, at 22°C); 0.0268 mM for 7-butoxy-2H-chromen-2-one (isoform CA VI, in 20 m M HEPES (pH 7.5), and 20 mM Na2SO4, at 22°C); 0.0269 mM for 7-(benzyloxy)-2H-chromen-2-one (isoform CA I, in 20 m M HEPES (pH 7.5), and 20 mM Na2SO4, at 22°C); 0.0279 mM for 6-((1S)-hydroxy-3-methylbutyl)-7-methoxy-2H-chromen-2-one (isoform CA VII, in 20m M HEPES (pH 7.5), and 20 mM Na2SO4, at 22°C); 0.029 mM for 7-ethoxy-2H-chromen-2-one (Ki above 0.5 mM, isoform CA III, in 20m M HEPES (pH 7.5), and 20 mM Na2SO4, at 22°C); 0.0296 mM for 6-methyl-2-oxo-2H-chromene-3-carboxylic acid (isoform CA VII, in 20 m M HEPES (pH 7.5), and 20 mM Na2SO4, at 22°C); 0.0301 mM for 8-methoxy-2-oxo-2H-chromene-3-carboxylic acid (isoform CA II, in 20 m M HEPES (pH 7.5), and 20 mM Na2SO4, at 22°C); 0.0313 mM for 2-oxo-2H-chromene-3-carboxylic acid (isoform CA VI, in 20 m M HEPES (pH 7.5), and 20 mM Na2SO4, at 22°C); 0.0314 mM for 7-(2-phenylethoxy)-2H-chromen-2-one (isoform CA I, in 20 m M HEPES (pH 7.5), and 20 mM Na2SO4, at 22°C); 0.0314 mM for 7-ethoxy-2H-chromen-2-one (isoform CA I, in 20m M HEPES (pH 7.5), and 20 mM Na2SO4, at 22°C); 0.0314 mM for ethyl 7-methoxy-2-oxo-2H-chromene-3-carboxylate (isoform CA II, in 20 m M HEPES (pH 7.5), and 20 mM Na2SO4, at 22°C); 0.0317 mM for 6-methyl-2-oxo-2H-chromene-3-carboxylic acid (isoform CA VI, in 20 m M HEPES (pH 7.5), and 20 mM Na2SO4, at 22°C); 0.0324 mM for 6-(hydroxymethyl)-2H-chromen-2-one (isoform CA II, in 20 m M HEPES (pH 7.5), and 20 mM Na2SO4, at 22°C); 0.0357 mM for 6-((1S)-hydroxy-3-methylbutyl)-7-methoxy-2H-chromen-2-one (isoform CA VI, in 20m M HEPES (pH 7.5), and 20 mM Na2SO4, at 22°C); 0.037 mM for 7-butoxy-2H-chromen-2-one (isoform CA I, in 20 m M HEPES (pH 7.5), and 20 mM Na2SO4, at 22°C); 0.0374 mM for 7-propoxy-2H-chromen-2-one (isoform CA VI, in 20m M HEPES (pH 7.5), and 20 mM Na2SO4, at 22°C); 0.0386 mM for 7-propoxy-2H-chromen-2-one (Ki above 0.5 mM, isoform CA III, in 20m M HEPES (pH 7.5), and 20 mM Na2SO4, at 22°C); 0.0396 mM for 6-methoxy-2-oxo-2H-chromene-3-carboxylic acid (isoform CA XIV, in 20 m M HEPES (pH 7.5), and 20 mM Na2SO4, at 22°C)
Ki: 0.0402 mM for 7-(benzyloxy)-2H-chromen-2-one (isoform CA III, in 20 m M HEPES (pH 7.5), and 20 mM Na2SO4, at 22°C); 0.042 mM for ethyl 7-methoxy-2-oxo-2H-chromene-3-carboxylate (isoform CA VI, in 20 m M HEPES (pH 7.5), and 20 mM Na2SO4, at 22°C); 0.0425 mM for 6-methyl-2-oxo-2H-chromene-3-carboxylic acid (isoform CA II, in 20 m M HEPES (pH 7.5), and 20 mM Na2SO4, at 22°C); 0.0445 mM for 6-(hydroxymethyl)-2-oxo-2H-chromene-3-carboxylic acid (isoform CA II, in 20 m M HEPES (pH 7.5), and 20 mM Na2SO4, at 22°C); 0.0447 mM for 2-oxo-2H-chromene-3-carboxylic acid (isoform CA II, in 20 m M HEPES (pH 7.5), and 20 mM Na2SO4, at 22°C); 0.0486 mM for 7-methoxy-2H-chromen-2-one (isoform CA VB, in 20 m M HEPES (pH 7.5), and 20 mM Na2SO4, at 22°C); 0.0486 mM for 6-((1S)-hydroxy-3-methylbutyl)-7-methoxy-2H-chromen-2-one (isoform CA XII, in 20m M HEPES (pH 7.5), and 20 mM Na2SO4, at 22°C); 0.0495 mM for 7-(2-phenylethoxy)-2H-chromen-2-one (isoform CA III, in 20 m M HEPES (pH 7.5), and 20 mM Na2SO4, at 22°C); 0.0503 mM for 7-butoxy-2H-chromen-2-one (isoform CA III, in 20 m M HEPES (pH 7.5), and 20 mM Na2SO4, at 22°C); 0.0505 mM for ethyl 6-(hydroxymethyl)-2-oxo-2H-chromene-3-carboxylate (isoform CA II, in 20 m M HEPES (pH 7.5), and 20 mM Na2SO4, at 22°C); 0.0545 mM for 6-((1S)-hydroxy-3-methylbutyl)-7-methoxy-2H-chromen-2-one (isoform CA IX, in 20m M HEPES (pH 7.5), and 20 mM Na2SO4, at 22°C); 0.0609 mM for 7-ethoxy-2H-chromen-2-one (isoform CA VB, in 20m M HEPES (pH 7.5), and 20 mM Na2SO4, at 22°C); 0.0612 mM for 7-methoxy-2H-chromen-2-one (isoform CA VI, in 20 m M HEPES (pH 7.5), and 20 mM Na2SO4, at 22°C); 0.0622 mM for 2H-chromen-2-one (isoform CA IV, in 20 m M HEPES (pH 7.5), and 20 mM Na2SO4, at 22°C); 0.0651 mM for 7-(benzyloxy)-2H-chromen-2-one (isoform CA VB, in 20 m M HEPES (pH 7.5), and 20 mM Na2SO4, at 22°C); 0.0694 mM for 7-(2-phenylethoxy)-2H-chromen-2-one (isoform CA VB, in 20 m M HEPES (pH 7.5), and 20 mM Na2SO4, at 22°C); 0.0717 mM for 7-propoxy-2H-chromen-2-one (isoform CA VB, in 20m M HEPES (pH 7.5), and 20 mM Na2SO4, at 22°C); 0.0723 mM for 7-methoxy-2-oxo-2H-chromene-4-carboxylic acid (isoform CA IV, in 20 m M HEPES (pH 7.5), and 20 mM Na2SO4, at 22°C); 0.0764 mM for 7-butoxy-2H-chromen-2-one (isoform CA VB, in 20 m M HEPES (pH 7.5), and 20 mM Na2SO4, at 22°C); 0.0823 mM for 7-methoxy-2-oxo-2H-chromene-4-carboxylic acid (isoform CA XIV, in 20 m M HEPES (pH 7.5), and 20 mM Na2SO4, at 22°C); 0.096 mM for 6-((1S)-hydroxy-3-methylbutyl)-7-methoxy-2H-chromen-2-one (isoform CA VA, in 20m M HEPES (pH 7.5), and 20 mM Na2SO4, at 22°C); 0.145 mM for 7-propoxy-2H-chromen-2-one (isoform CA II, in 20m M HEPES (pH 7.5), and 20 mM Na2SO4, at 22°C); 0.161 mM for 7-methoxy-2H-chromen-2-one (isoform CA III, in 20 m M HEPES (pH 7.5), and 20 mM Na2SO4, at 22°C); 0.1674 mM for 7-methoxy-2H-chromen-2-one (isoform CA XII, in 20 m M HEPES (pH 7.5), and 20 mM Na2SO4, at 22°C); 0.5 mM for 2H-chromen-2-one (IC50 above 0.5 mM, isoform CA III, in 20 m M HEPES (pH 7.5), and 20 mM Na2SO4, at 22°C); 0.5 mM for 2H-chromen-2-one (IC50 above 0.5 mM, isoform CA IX, in 20 m M HEPES (pH 7.5), and 20 mM Na2SO4, at 22°C); 0.5 mM for 7-methoxy-2-oxo-2H-chromene-4-carboxylic acid (IC50 above 0.5 mM, isoform CA IX, in 20 m M HEPES (pH 7.5), and 20 mM Na2SO4, at 22°C); 0.5 mM for 7-methoxy-2H-chromen-2-one (IC50 above 0.5 mM, isoform CA IX, in 20 m M HEPES (pH 7.5), and 20 mM Na2SO4, at 22°C); 0.5 mM for 2H-chromen-2-one (IC50 above 0.5 mM, isoform CA VA, in 20 m M HEPES (pH 7.5), and 20 mM Na2SO4, at 22°C); 0.5 mM for 7-methoxy-2-oxo-2H-chromene-4-carboxylic acid (IC50 above 0.5 mM, isoform CA VA, in 20 m M HEPES (pH 7.5), and 20 mM Na2SO4, at 22°C); 0.5 mM for 7-methoxy-2H-chromen-2-one (IC50 above 0.5 mM, isoform CA VA, in 20 m M HEPES (pH 7.5), and 20 mM Na2SO4, at 22°C); 0.5 mM for 2H-chromen-2-one (IC50 above 0.5 mM, isoform CA VB, in 20 m M HEPES (pH 7.5), and 20 mM Na2SO4, at 22°C); 0.5 mM for 7-methoxy-2-oxo-2H-chromene-4-carboxylic acid (IC50 above 0.5 mM, isoform CA VB, in 20 m M HEPES (pH 7.5), and 20 mM Na2SO4, at 22°C)
Ki: 0.5 mM for 2H-chromen-2-one (IC50 above 0.5 mM, isoform CA VI, in 20 m M HEPES (pH 7.5), and 20 mM Na2SO4, at 22°C); 0.5 mM for 7-methoxy-2-oxo-2H-chromene-4-carboxylic acid (IC50 above 0.5 mM, isoform CA VI, in 20 m M HEPES (pH 7.5), and 20 mM Na2SO4, at 22°C); 0.5 mM for 2H-chromen-2-one (IC50 above 0.5 mM, isoform CA VII, in 20 m M HEPES (pH 7.5), and 20 mM Na2SO4, at 22°C); 0.5 mM for 2H-chromen-2-one (IC50 above 0.5 mM, isoform CA XII, in 20 m M HEPES (pH 7.5), and 20 mM Na2SO4, at 22°C); 0.5 mM for 7-methoxy-2-oxo-2H-chromene-4-carboxylic acid (IC50 above 0.5 mM, isoform CA XII, in 20 m M HEPES (pH 7.5), and 20 mM Na2SO4, at 22°C); 0.5 mM for 2H-chromen-2-one (IC50 above 0.5 mM, isoform CA XIV, in 20 m M HEPES (pH 7.5), and 20 mM Na2SO4, at 22°C); 0.5 mM for 7-methoxy-2-oxo-2H-chromene-4-carboxylic acid (isoform CA III, in 20 m M HEPES (pH 7.5), and 20 mM Na2SO4, at 22°C); 0.5 mM for 6-((1S)-hydroxy-3-methylbutyl)-7-methoxy-2H-chromen-2-one (Ki above 0.5 mM, isoform CA III, in 20m M HEPES (pH 7.5), and 20 mM Na2SO4, at 22°C)
Crystal structure: isoform CA II in complex with 4b, hanging drop vapor diffusion method
Names used: CA I (isoform); CA II (isoform); CA III (isoform); CA IV (isoform); CA IX (isoform); CA VA (isoform); CA VB (isoform); CA VI (isoform); CA VII (isoform); CA XII (isoform); CA XIV (isoform); carbonic anhydrase

Alterio, V.; Hilvo, M.; Di Fiore, A.; Supuran, C.T.; Pan, P.; Parkkila, S.; Scaloni, A.; Pastorek, J.; Pastorekova, S.; Pedone, C.; Scozzafava, A.; Monti, S.M.; De Simone, G. Crystal structure of the catalytic domain of the tumor-associated human carbonic anhydrase IX (2009), Proc. Natl. Acad. Sci. USA, 106, 16233-16238.
Organisms: Homo sapiens
Protein: CA9 (Q16790)
Substrates and products: CO2 + H2O <=> H2CO3
Function: physiological function (CA IX is involved in solid tumor acidification)
Localisation: plasma membrane
pH optimum: 6.5
Crystal structure: hanging drop vapor diffusion method, using 0.4 M NH4H2PO4, 0.1 M sodium citrate, pH 5.0
Cloning: using the baculovirusinsect cell expression system
Purification: Superdex 200 gel filtration and Superdex 75 gel filtration
Application: medicine (CA IX is a marker of tumor hypoxia and a prognostic factor in several human cancers, inhibition of this enzyme shows antitumor activity both in vitro and in vivo)
Names used: CA IX; carbonic anhydrase IX